MS363
Type: synthetic organic

Targets:
- bromodomain containing 3 [BRD3] (inhibitor, inhibition; pKi 6.6; human; PMID 24144283)
- bromodomain PHD finger transcription factor [BPTF] (inhibitor, inhibition; pKi 5.8; human; PMID 24144283)